Organism: Stenotrophomonas maltophilia (strain R551-3)

Sub-pathway: (S)-tetrahydrodipicolinate from L-aspartate
Step 3 of 4: 4-hydroxy-tetrahydrodipicolinate synthase, gene dapA (Smal_1511), UniProt B4SRX7, EC 4.3.3.7
  L-aspartate 4-semialdehyde + pyruvate = (2S,4S)-4-hydroxy-2,3,4,5-tetrahydrodipicolinate + H2O + H(+) [RHEA:34171]
  Location: Cytoplasm
  Evidence for the pathway: by sequence model
Step 4 of 4: 4-hydroxy-tetrahydrodipicolinate reductase, gene dapB (Smal_1810), UniProt B4SHT7, EC 1.17.1.8
  (S)-2,3,4,5-tetrahydrodipicolinate + NAD(+) + H2O = (2S,4S)-4-hydroxy-2,3,4,5-tetrahydrodipicolinate + NADH + H(+) [RHEA:35323]
  (S)-2,3,4,5-tetrahydrodipicolinate + NADP(+) + H2O = (2S,4S)-4-hydroxy-2,3,4,5-tetrahydrodipicolinate + NADPH + H(+) [RHEA:35331]
  Location: Cytoplasm
  Evidence for the pathway: by sequence model

Sub-pathway: LL-2,6-diaminopimelate from (S)-tetrahydrodipicolinate (succinylase route)
Step 3 of 3: Succinyl-diaminopimelate desuccinylase, gene dapE (Smal_1278), UniProt B4SQ35, EC 3.5.1.18
  N-succinyl-(2S,6S)-2,6-diaminopimelate + H2O = (2S,6S)-2,6-diaminopimelate + succinate [RHEA:22608]
  Cofactors: Zn(2+), Co(2+)
  Evidence for the pathway: by sequence model

Pathway: L-lysine biosynthesis via DAP pathway (amino-acid biosynthesis) in Stenotrophomonas maltophilia (strain R551-3).
